Level of organisation: Individual
Component: process developmental process (GO:0032502), object reproductive organ (UBERON:0003133), action abnormal
Upstream events: Agonism, Estrogen receptor; Increase, Plasma vitellogenin concentrations
Downstream events: Reduction, Cumulative fecundity and spawning

Name: Impaired development of, Reproductive organs
Key event 364, AOP-Wiki

Part of:
- Estrogen receptor agonism leading to reproductive dysfunction (AOP 29, as adverse outcome)
- Estrogen receptor agonism leads to reduced fecundity via increased vitellogenin in the liver (AOP 537, as key event)
- organic UV filter and its Photoproducts reproductive toxicity pathways (AOP 616, as key event)